Automatic matches of the figure's words to Homo sapiens gene names (unchecked): CYP11A1, HSD3B2, CYP11B1, CORT, CYP11B2

Caption: H295R WT and ORP2kd cells were cultured into 100 mm dishes treated for 48 h with 0.4 mM Bt2cAMP media collected and the amounts of steroids quantified by ultra performance liquid chromatography tandem mass spectrometry as described in Materials and Methods. Data are displayed as a heat map of the steroid hormone biosynthetic pathway, with steroid metabolites in untreated cells shown in A and Bt2cAMP metabolites depicted in B. Fold change in metabolite secretion ORP2kd is normalized to the wild type and data represent the mean ± SD of two separate experiments (n=6 per experiment). Steroid metabolite amounts are normalized to the cellular protein concentration. Enzymes catalyzing each reaction are denoted adjacent to the arrows. Abbreviations are as follows: cholesterol, CHOL; P5, pregnenolone; 17-OHP5, 17-hydroxypregnenolone; DHEA, dehydroepiandrosterone; P4, progesterone; 17-OHP4, 17-hydroxyprogesterone; A4, androstenedione; T, testosterone; DCORT, deoxycorticosterone; DCRT, 11-deoxycortisol; E1, estrone; E2, estradiol; CORT, corticosterone; S, 11-deoxycortisol; F, cortisol; ALDO, aldosterone.
Paper: Oxysterol-Related-Binding-Protein Related Protein-2 (ORP2) Regulates Cortisol Biosynthesis and Cholesterol Homeostasis. Tamara Escajadillo, et al. Mol Cell Endocrinol. ;427:73-85. PMC4833515, F3
Pathway figure: Oxysterol-Related-Binding-Protein Related Protein-2 (ORP2) Regulates Cortisol Biosynthesis and Cholesterol Homeostasis
